Caption: PTEN knockout in mouse embryonic fibroblasts (MEFPTEN−/−) results in an accumulation of PIP3 produced by PI3K at the plasma membrane. The recruitment of Akt and phosphoinositide-dependent protein kinase 1 (PDK1) by PIP3 is mediated via their pleckstrin homology (PH) domains. The phosphorylation at Ser473 by mTORC2 and that at Thr308 by PDK1 leads to a fully activated Akt which then phosphorylates mTORC1. 4E-BP1, the downstream target of mTORC1, on phosphorylation becomes inactive as a repressor of protein translation as it is not able to bind to eIF4E . This leads to the initiation of protein translation of RC components as shown in this study, contributing to enhanced OXPHOS in MEFPTEN−/−. Likewise, knockdown of PTEN in MEFWT or of 4E-BP1 in MEFWT and MEFPTEN−/− by RNA silencing also increased RC expressions. Conversely, attenuation of the hyper-activated Akt in MEFPTEN−/− by LY294002 or Akt inhibitor IV leads to lower RC activities and expressions. Together, the data presented supports our hypothesis of a link between Akt/mTOR/4E-BP1 and mitochondrial respiratory function.
Paper: PTEN/Akt Signaling Controls Mitochondrial Respiratory Capacity through 4E-BP1. Chong Kiat Goo, et al. PLoS One. 2012;7(9):e45806. PMC3458951, F7
Pathway figure: PTEN/Akt Signaling Controls Mitochondrial Respiratory Capacity through 4E-BP1
